Kinetic measurements of one enzymatic reaction
Homo sapiens: protein-disulfide reductase (glutathione) (EC 1.8.4.2), GLRX2 (Q9NS18). Source: Human mitochondrial glutaredoxin reduces S-glutathionylated proteins with high affinity accepting electrons from either glutathione or thioredoxin reductase (PMID 14676218).
  - reverse direction

Reaction: L-Cysteine + NADP+ + Reduced glutathione <-> H+ + NADPH + S-Glutathionyl-L-cysteine (SABIO-RK)
Pathways: Cysteine and methionine metabolism; Metabolic pathways
KEGG Reaction: R00900
MetaNetX Reaction: MNXR106738
MetaCyc Reaction: GSCYSDEG-RXN